Type: protein
Organism: Homo sapiens

Curated causal relations that act on it:
ZIC1 (Zinc finger protein ZIC 1) up-regulates [this protein] (indirect).
  Evidence (PMID 11238441; Homo sapiens, HEK-293T cell): Moreover, gli proteins were translocated to cell nuclei by coexpressed zic proteins, and both proteins regulated each others transcriptional activity.In Nih3t3 and 293t cells, both gli1 and [this protein] proteins were located predominantly in the cytoplasm (fig. 2, c, d, h, k, l, and p). Coexpression of zic1 resulted in gli1 and [this protein] proteins being translocated to the nucleus in varying levels (fig. 2, e and m).

KIF7 (Kinesin-like protein KIF7) stabilizes [this protein] by binding.
  Evidence (PMID 19592253; Mus musculus): These results suggest a role for Kif7 in coordinating Hh signal transduction at the tip of cilia and preventing [this protein] cleavage into a repressor form in the presence of Hh.

SUFU (Suppressor of fused homolog) stabilizes [this protein] by binding.
  Evidence (PMID 20463034; Homo sapiens, HEK-293 cell): We show that loss of suppressor of fused (Sufu; an inhibitory effector for Gli proteins) results in destabilization of Gli2 and [this protein] full-length activators but not of their C-terminally processed repressors, whereas overexpression of Sufu stabilizes them.

ZIC3 (Zinc finger protein ZIC 3) up-regulates [this protein] by binding.
  Evidence (PMID 17764085; Homo sapiens): Zic3 functions as a transcriptional coactivator of [this protein] when it physically associates with [this protein]

CSNK1A1L (Casein kinase I isoform alpha-like) up-regulates [this protein] by phosphorylation.
  Evidence (PMID 16481469; Homo sapiens): Ci is phosphorylated by pka at multiple sites priming phosphorylation by both gsk3 and cki, leading to partial proteolysis. The pka, gsk3, and cki sites are conserved in gli2 and [this protein], vertebrate homologs of ci that are similarly processed

ULK3 (Serine/threonine-protein kinase ULK3) up-regulates the activity of [this protein] by phosphorylation.
  Evidence (PMID 19878745; Homo sapiens, HEK-293 cell): We show that ULK3 is able to phosphorylate three mammalian GLI proteins in vitro

ZIC1 (Zinc finger protein ZIC 1) up-regulates [this protein] by relocalization.
  Evidence (PMID 11238441; Homo sapiens): Co-expression of zic1 resulted in gli1 and [this protein] proteins being translocated to the nucleus in varying levels

CXCL1 (Growth-regulated alpha protein) increases the expression of [this protein] by transcriptional regulation (indirect).
  Evidence (PMID 16885213; Homo sapiens): The data suggest that smo is in fact the source of two signals relevant to the activation of gli: one involving g(i) and the other involving events at smo's c-tail independent of g(i).

RAB23 (Ras-related protein Rab-23) down-regulates [this protein] (indirect).
  Evidence (PMID 16364285; Homo sapiens): Based on su(fu) function, we predict that rab23 can interact with all gli1 molecules including gli1, gli2 and [this protein], and inhibit their transcriptional activities and nuclear localization.

CSNK1A1 (Casein kinase I isoform alpha) down-regulates [this protein] by phosphorylation.
  Evidence (PMID 11955435; Homo sapiens): In principle, pka, ck-1 and gsk3 can phosphorylate as many as 19 serine residues in [this protein]: fourpkasites, three primarygsk3sites, four primary ck-1 sites and eight secondary gsk3 and ck-1 sites

GSK3B (Glycogen synthase kinase-3 beta) destabilizes [this protein] by phosphorylation.
  Evidence (PMID 11955435; Drosophila melanogaster): We show that these phosphoserines prime further phosphorylation at adjacent Glycogen Synthase Kinase 3 (GSK3) and Casein Kinase I (CK1) sites. Alteration of the GSK3 or CK1 sites prevents Ci-155 proteolysis and activates Ci in the absence of Hedgehog.
  Evidence (PMID 16885213; Mus musculus): Gli2 and [this protein] (in vertebrates) are phosphorylated by protein kinase A and glycogen synthase kinase-3_ and are proteolytically processed

PRKACA (cAMP-dependent protein kinase catalytic subunit alpha) down-regulates the quantity of [this protein] by phosphorylation at Ser1006 (GHGVRRAsDPVRTGS), Ser980 (VHAPRRCsDGGAHGY), Ser877 (CFSSRRSsEASQAEG), Ser907 (TDASRRSsEASQSDG), Ser865 (YLSSRRSsGISPCFS), Ser849 (NMLNRRDsSASTISS).
  Evidence (PMID 10693759; Homo sapiens): Ci/gli zinc finger proteins mediate the transcriptional effects of hedgehog protein signals. In drosophila, ci action as transcriptional repressor or activator is contingent upon hedgehog-regulated, pka-dependent proteolytic processingall six pka phosphorylation sites are required for processing of [this protein].

PRKACA (cAMP-dependent protein kinase catalytic subunit alpha) down-regulates [this protein] by phosphorylation.
  Evidence (PMID 17419683; Homo sapiens): In vertebrates,pka-mediated phosphorylation of gli2 and [this protein] initiates a phosphorylation cascade that leads to processing into repressors of transcription or frank degradation
  Evidence (PMID 10693759; Homo sapiens): In vertebrates,pka-mediated phosphorylation of gli2 and [this protein] initiates a phosphorylation cascade that leads to processing into repressors of transcription or frank degradation

SUFU (Suppressor of fused homolog) down-regulates the activity of [this protein] by relocalization.
  Evidence (PMID 10433919; Mus musculus): Regulation of Gli2 and [this protein] activities by an amino-terminal repression domain: implication of Gli2 and [this protein] as primary mediators of Shh signaling

SUFU (Suppressor of fused homolog) down-regulates [this protein] by relocalization.
  Evidence (PMID 10564661; Homo sapiens, prostate gland cancer cell, melanoma cell, glioblastoma cell): Su(fu) is a negative regulator of shh that interacts with all three gli proteins to retain them in the cytosol.

BTRC (F-box/WD repeat-containing protein 1A) destabilizes [this protein] by ubiquitination at Lys773 (RRNPAGTkWMEHVKL), Lys800 (LNPILPPkAPAVSPL), Lys779 (TKWMEHVkLERLKQV), Lys784 (HVKLERLkQVNGMFP).
  Evidence (PMID 17283082; Homo sapiens, neuron): Third, we and others have recently shown that only phosphorylated Ci/[this protein] are able to directly bind Slimb/BetaTrCP, that [this protein] is polyubiquitinated in the cell, and that mutations of 4 lysine residues, the putative ubiquitination sites in the [this protein] C-terminal region, inhibit [this protein] processing These observations further support the notion that Ci/[this protein] processing is carried out by the proteasome because the deletion of the cleavage site is expected to often disrupt the protease-mediated site-specific cleavage.
  Evidence (PMID 16371461; Homo sapiens, HEK-293 cell): Phosphorylated [this protein] can bind beta-trcp directly both in vitro and in vivo, resulting in polyubiquitination of [this protein] and processing through proteasome activity

SPOP (Speckle-type POZ protein) down-regulates the quantity of [this protein] by ubiquitination.
  Evidence (PMID 20463034; Homo sapiens, HEK-293 cell): RNAi knockdown of Spop (a substrate-binding adaptor for the cullin3-based ubiquitin E3 ligase) in Sufu mutant mouse embryonic fibroblasts (MEFs) can restore the levels of Gli2 and [this protein] full-length proteins

Regulated entity: GLI3
Identifier: P10071
Protein name: Transcription activator GLI3